Reaction: 1,2-Diacyl-sn-glycerol(16:0/16:1(9Z)) + Phosphatidylethanolamine(14:0/18:3(6Z,9Z,12Z)) = Triacylglycerol (16:0/16:1(9Z)/18:3(6Z,9Z,12Z)) + 1-tetradecanoyl-sn-glycero-3-phosphoethanolamine
Not balanced or not checked.
Compounds:
- 1,2-Diacyl-sn-glycerol(16:0/16:1(9Z)) (MNXM1091511; biggM:12dgr1601619Z)
- Phosphatidylethanolamine(14:0/18:3(6Z,9Z,12Z)) (MNXM1093841; biggM:pe140183n6)
- Triacylglycerol (16:0/16:1(9Z)/18:3(6Z,9Z,12Z)) (MNXM1094178; biggM:tag1601619Z183n6)
- 1-tetradecanoyl-sn-glycero-3-phosphoethanolamine (MNXM1369092; chebi:84299), C19H40NO7P, charge 0, SMILES CCCCCCCCCCCCCC(=O)OC[C@@H](O)COP(=O)([O-])OCC[NH3+]

The same reaction in each source database:
- BiGG: 1-Acyl-sn-glycero-3-phosphoethanolamine (n-C14:0) + Triacylglycerol (16:0/16:1(9Z)/18:3(6Z,9Z,12Z)) = 1,2-Diacyl-sn-glycerol(16:0/16:1(9Z)) + Phosphatidylethanolamine(14:0/18:3(6Z,9Z,12Z))

Names: Phospholipid: diacylglycerol acyltransferase (16:0/16:1(9Z)/18:3(6Z,9Z,12Z))

Source identifiers: BiGG PLDAGAT_PALM_HDE_GLNA_PE_9_c
MetaNetX MNXR161995
